NEIL2 (nei endonuclease VIII-like 2 (E. coli))
Signalling relations curated in SPIKE. Organism: Homo sapiens.

- Member of: DNA glycosylases (family)
- Upstream: YBX1 activates (+) NEIL2 by physical interaction [Das 2007, PMID 17611195]
- Downstream: NEIL2 activates (+) the regulation of End of the repair process by SSB, acting on SSB [Zharkov 2008, PMID 18259689]